A biochemical reaction

[Equation]
(3R)-3-Hydroxyacyl-CoA + Poly[(R)-3-hydroxyalkanoate]n(n) <=> CoA + Poly[(R)-3-hydroxyalkanoate]n(n+1)

[Compounds]
- CoA (C00010, C21H36N7O16P3S)
- (3R)-3-Hydroxyacyl-CoA (C01086, C24H39N7O18P3SR)
- Poly[(R)-3-hydroxyalkanoate]n (C22398, (C3H3O2R)n)

Name of this reaction: poly(R)-3-hydroxyalkanoate (3R)-3-hydroxyacyltransferase
KEGG reaction R12791

[Enzymes]
- poly[(R)-3-hydroxyalkanoate] polymerase (EC 2.3.1.304)

[Cross-references]
- RHEA: 66927
